Exoc8 (MGI:MGI:2142527)
GO-CAM causal activity model. Organism: Mus musculus.

Annotated activities:
- Exoc8 acts causally upstream of or within exocytosis [GO_REF:0000008]
- Exoc8 has phosphatidylinositol binding [GO_REF:0000008]
- Exoc8 has small GTPase binding [GO_REF:0000008]